UMP biosynthesis via de novo pathway in Mycobacterium tuberculosis (strain ATCC 25618 / H37Rv)

Class: Pyrimidine metabolism

Sub-pathway: (S)-dihydroorotate from bicarbonate
Step 1 of 3: Carbamoyl phosphate synthase small chain, gene carA (Rv1383), UniProt P9WPK5, EC 6.3.5.5
  hydrogencarbonate + L-glutamine + 2 ATP + H2O = carbamoyl phosphate + L-glutamate + 2 ADP + phosphate + 2 H(+) [RHEA:18633]
  L-glutamine + H2O = L-glutamate + NH4(+) [RHEA:15889]
  Function: Small subunit of the glutamine-dependent carbamoyl phosphate synthetase (CPSase). CPSase catalyzes the formation of carbamoyl phosphate from the ammonia moiety of glutamine, carbonate, and phosphate donated by ATP, constituting the first step of 2 biosynthetic pathways, one leading to arginine and/or urea and the other to pyrimidine nucleotides. The small subunit (glutamine amidotransferase) binds and cleaves glutamine to supply the large subunit with the substrate ammonia.
  Evidence for the pathway: by sequence model
Step 1 of 3: Carbamoyl phosphate synthase large chain, gene carB (Rv1384), UniProt P9WPK3, EC 6.3.4.16, 6.3.5.5
  hydrogencarbonate + L-glutamine + 2 ATP + H2O = carbamoyl phosphate + L-glutamate + 2 ADP + phosphate + 2 H(+) [RHEA:18633]
  hydrogencarbonate + NH4(+) + 2 ATP = carbamoyl phosphate + 2 ADP + phosphate + 2 H(+) [RHEA:18029]
  Cofactors: Mg(2+), Mn(2+)
  Evidence for the pathway: by sequence model
Step 2 of 3: Aspartate carbamoyltransferase catalytic subunit, gene pyrB (Rv1380), UniProt P9WIT7, EC 2.1.3.2
  carbamoyl phosphate + L-aspartate = N-carbamoyl-L-aspartate + phosphate + H(+) [RHEA:20013]
  Function: Catalyzes the condensation of carbamoyl phosphate and aspartate to form carbamoyl aspartate and inorganic phosphate, the committed step in the de novo pyrimidine nucleotide biosynthesis pathway.
  Evidence for the pathway: by sequence model
Step 3 of 3: Dihydroorotase, gene pyrC (Rv1381), UniProt P9WHL3, EC 3.5.2.3
  (S)-dihydroorotate + H2O = N-carbamoyl-L-aspartate + H(+) [RHEA:24296]
  Cofactors: Zn(2+)
  Function: Catalyzes the reversible cyclization of carbamoyl aspartate to dihydroorotate.
  Evidence for the pathway: by sequence model

Sub-pathway: orotate from (S)-dihydroorotate (quinone route)
Step 1 of 1: Dihydroorotate dehydrogenase (quinone), gene pyrD (Rv2139), UniProt P9WHL1, EC 1.3.5.2
  (S)-dihydroorotate + a quinone = orotate + a quinol [RHEA:30187]
  Cofactors: FMN
  Location: Cell membrane; Peripheral membrane protein

Sub-pathway: UMP from orotate
Step 1 of 2: Orotate phosphoribosyltransferase, gene pyrE (Rv0382c), UniProt P9WHK9, EC 2.4.2.10
  orotidine 5'-phosphate + diphosphate = orotate + 5-phospho-alpha-D-ribose 1-diphosphate [RHEA:10380]
  Cofactors: Mg(2+)
  Function: Catalyzes the transfer of a ribosyl phosphate group from 5-phosphoribose 1-diphosphate to orotate, leading to the formation of orotidine monophosphate (OMP).
  Evidence for the pathway: by sequence model
Step 2 of 2: Orotidine 5'-phosphate decarboxylase, gene pyrF (Rv1385), UniProt P9WIU3, EC 4.1.1.23
  orotidine 5'-phosphate + H(+) = UMP + CO2 [RHEA:11596]
